MNXR167351: reaction in the MetaNetX namespace

Reaction: hexadecanoyl-CoA (MNXM1106160) + 1-tetradecanoyl-sn-glycero-3-phosphocholine (MNXM60741) = 1-tetradecanoyl-2-hexadecanoyl-sn-glycero-3-phosphocholine (MNXM69131) + CoA (MNXM727276)
Mass and charge balanced.
Compounds:
- hexadecanoyl-CoA (MNXM1106160; chebi:57379), C37H62N7O17P3S, charge -4, SMILES CCCCCCCCCCCCCCCC(=O)SCCNC(=O)CCNC(=O)[C@H](O)C(C)(C)COP(=O)([O-])OP(=O)([O-])OC[C@H]1O[C@@H](N2C=NC3=C2N=CN=C3N)[C@H](O)[C@@H]1OP(=O)([O-])[O-]
- 1-tetradecanoyl-sn-glycero-3-phosphocholine (MNXM60741; chebi:64489), C22H46NO7P, charge 0, SMILES CCCCCCCCCCCCCC(=O)OC[C@@H](O)COP(=O)([O-])OCC[N+](C)(C)C
- 1-tetradecanoyl-2-hexadecanoyl-sn-glycero-3-phosphocholine (MNXM69131; chebi:75062), C38H76NO8P, charge 0, SMILES CCCCCCCCCCCCCCCC(=O)O[C@H](COC(=O)CCCCCCCCCCCCC)COP(=O)([O-])OCC[N+](C)(C)C
- CoA (MNXM727276; chebi:57287), C21H32N7O16P3S, charge -4, SMILES CC(C)(COP(=O)([O-])OP(=O)([O-])OC[C@H]1O[C@@H](N2C=NC3=C2N=CN=C3N)[C@H](O)[C@@H]1OP(=O)([O-])[O-])[C@@H](O)C(=O)NCCC(=O)NCCS

The same reaction in each source database:
- Rhea 37655: 1-tetradecanoyl-sn-glycero-3-phosphocholine + hexadecanoyl-CoA = 1-tetradecanoyl-2-hexadecanoyl-sn-glycero-3-phosphocholine + CoA
